Reaction: D-glucose + cyanidin 3-O-beta-D-glucoside + H(+) = cyanidin 3,5-di-O-beta-D-glucoside + H2O
Mass and charge balanced.
Compounds:
- D-glucose (MNXM1364061; chebi:4167), C6H12O6, charge 0, SMILES OC[C@H]1OC(O)[C@H](O)[C@@H](O)[C@@H]1O
- cyanidin 3-O-beta-D-glucoside (MNXM1371015; chebi:77857), C21H19O11, charge -1, SMILES [O-]C1=CC2=[O+]C(C3=CC(O)=C(O)C=C3)=C(O[C@@H]3O[C@H](CO)[C@@H](O)[C@H](O)[C@H]3O)C=C2C([O-])=C1
- H(+) (MNXM1; mnx:PROTON), H, charge 1, SMILES [H+]
- cyanidin 3,5-di-O-beta-D-glucoside (MNXM1371151; chebi:71511), C27H30O16, charge 0, SMILES [O-]C1=CC2=[O+]C(C3=CC(O)=C(O)C=C3)=C(O[C@@H]3O[C@H](CO)[C@@H](O)[C@H](O)[C@H]3O)C=C2C(O[C@@H]2O[C@H](CO)[C@@H](O)[C@H](O)[C@H]2O)=C1
- H2O (WATER; mnx:WATER), H2O, charge 0, SMILES [H]O[H]

The same reaction in each source database:
- MetaCyc: cyanidin 3,5-di-O-beta-D-glucoside + H2O => cyanidin-3-O-beta-D-glucoside + D-glucopyranose + H+

Names: cyanidine 3,5-diglucoside beta-glucosidase
EC numbers: 3.2.1
Source identifiers: MetaCyc RXN-14436
MetaNetX MNXR197637
